Caption: The biosynthesis of the activated sugars required for AG biosynthesis: (A) The biosynthetic pathway for the formation of dTDP-Rha; (B) the biosynthetic pathway for the formation of UDP-Galf; (C) the biosynthetic pathway for the formation of decaprenylphosphoryl-D-arabinose.
Paper: Targeting the Formation of the Cell Wall Core of M. tuberculosis. Clifton E. Barry, et al. Infect Disord Drug Targets. ;7(2):182-202. PMC4747060, F3
Pathway figure: Targeting the Formation of the Cell Wall Core of M. tuberculosis
